# mmu-miR-669e-5p

Organism: Mus musculus
Source: miRTarBase
Content: experimentally tested microRNA to target interactions; genes are those of the organism named

Weak evidence from HITS-CLIP, PMID 21258322 (35):
Zfp994, Pafah1b2, Ubac1, Tbc1d24, Gfpt1, Smco1, Senp5, Oscp1, Sgms2, Eno2, Dhrs7b, Tnfsf15, Lrrn4cl, Aqp7, Ston2, Ednra, Cst6, Rbm11, Slc35e2, Siglece, C3ar1, Utp15, Ccdc127, Med18, Mmp25,
Wipf2, Pdxk, Rfxank, Ube2j2, Zbtb8a, Kcnk6, Pex13, Smad9, Gng2, Rinl

Weak evidence from HITS-CLIP, PMID 23142080 (2):
Mocs1, Wdr59

Weak evidence from HITS-CLIP, PMID 23597149 (9):
Elfn1, Lifr, Mllt1, Polr1b, Ppm1k, Sc5d, Timmdc1, Ttyh1, Zbtb44

Weak evidence from HITS-CLIP, PMID 25083871 (6):
Mzt1 Bpnt1 Slc6a20b Trp53rkb Mmachc Fzd2
